Tetradecanoylphorbol Acetate (part 1 of 18)
Homo sapiens, Comparative Toxicogenomics Database, MeSH D013755

Tetradecanoylphorbol Acetate results in increased expression of mRNA:
- APEX2, AURKA, BIRC5, BUB1B, CCNA2, CCNB2, CDC20, CDC25B, CKS2, CRY1, DUSP13B, FEN1, GTF2H4, KIF20B, KIF23, KIF2C, MAD1L1, MAD2L1, NCAPG, NEK2, NOLC1, NUSAP1, PAK3, PARP2, PBK, PLK1, POLE2, PTTG1, RAD51AP1, RAD51C, RBBP8, RBX1, RFC4, RFC5, SHC1, SMC4, SPAG5, TPX2, TYMS, ZWINT (PMID 19031421)
- CD69, CD83, DNAJB9, DUSP2, EGR2, EIF4A1, FOSB, GPR3, GPR84, IER2, IER3, JUNB, LDLR, MCL1, NFKBIA, NFKBIZ, PPP1R15A, RGS16, SGK1, SNHG3, SNORA33, SNORA73B, SNORD51, ZC3H12A, ZFP36 (PMID 31068361)
- BMP2, CDKN1A, DAPK1, GADD45A, HBEGF, MAP3K14 (PMID 10910055)
- BIK, GCNT3, GPAT3, LIF, SQSTM1 (PMID 26198647)
- GCLM, HMOX1, NFE2L2, NQO1, TXN (PMID 24632381)
- CXCR1, IL1A, IL1R1, IL1R2 (PMID 21045076)
- CD68, NR1H2, NR1H3 (PMID 31011801)
- DUSP1, FKBP5, MT2A (PMID 20858459)
- FN1, ITGA5, S100A4 (PMID 24211529)
- FOS, ICAM1, JUN (PMID 10484327)
- HMGCR, HMGCS1, PPARG (PMID 12044893)
- IL13, IL4, IL6 (PMID 10428506)
- SPRR1A, SPRR1B, TGM1 (PMID 11485391)
- BCL2A1, CCND1 (PMID 20438634)
- CD14, ITGAM (PMID 34506768)
- CD36, MSR1 (PMID 16484594)
- CYBB, NCF1 (PMID 9794432)
- ESR1, ESR2 (PMID 20559769)
- MIR125B1, MIR155 (PMID 33268675)
- MMP1, MMP3 (PMID 16176868)
- PDGFA, PDGFB (PMID 10352363)
- RAC1, SEM1 (PMID 18922899)
- S100A8, S100A9 (PMID 1733233)
- TNF, TYMP (PMID 14573775)
- TNFRSF8, TNFSF8 (PMID 9933429)
- ACE (PMID 15071347)
- AHR (PMID 9706865)
- BIRC3 (PMID 14527959)
- BSG (PMID 16860414)
- CCL2 (PMID 16376386)
- CLDN4 (PMID 19945525)
- CXCL8 (PMID 12765200)
- CYBA (PMID 11172467)
- EGR1 (PMID 10739673)
- F3 (PMID 9974427)
- FGG (PMID 2440878)
- FLT1 (PMID 19205902)
- GATA2 (PMID 14757314)
- GCLC (PMID 18154958)
- GRN (PMID 16873554)
- GSTP1 (PMID 15313406)
- GZMB (PMID 20883105)
- HGF (PMID 15802798)
- HPGD (PMID 11237475)
- HRH1 (PMID 23333628)
- IFNG (PMID 18541274)
- IL11 (PMID 22138297)
- IL12B (PMID 15614042)
- IL2 (PMID 16055081)
- IL33 (PMID 35717073)
- IL5 (PMID 16116958)
- ITGA2 (PMID 17669516)
- IVL (PMID 17148446)
- LMO2 (PMID 7544155)
- LRP1 (PMID 15910848)
- MIR146A (PMID 30090394)
- MMP13 (PMID 19656660)
- MMP14 (PMID 20152819)
- MMP2 (PMID 17498959)
- MMP21 (PMID 16984259)
- MMP7 (PMID 8798622)
- MMP9 (PMID 10569804)
- MUC5AC (PMID 25590691)
- MYC (PMID 2558650)
- NLRP3 (PMID 23937860)
- NOS2 (PMID 20004183)
- NR4A1 (PMID 12376465)
- OLR1 (PMID 23386263)
- OPRM1 (PMID 11901219)
- PTGS2 (PMID 10783318)
- SERPINB2 (PMID 8631129)
- SERPINB9 (PMID 12177049)
- SLC7A11 (PMID 17200146)
- SOD2 (PMID 10601319)
- SPP1 (PMID 11426586)
- STS (PMID 31217279)
- TERF2 (PMID 26330309)
- TFF1 (PMID 22643241)
- TIMP1 (PMID 11414687)
- TNFAIP3 (PMID 15451058)
- TPD52 (PMID 21873647)
- TRPV1 (PMID 36847817)
- TSLP (PMID 18049884)
- TSPO (PMID 22205965)
- TXNRD1 (PMID 12949356)
- VDR (PMID 20006981)
- VEGFA (PMID 19910455)

Tetradecanoylphorbol Acetate results in increased expression of protein:
- BCL2, CDK2, CDK4, CDK6, S100A6, S100A9 (PMID 24073338)
- FOSB, FOSL1, FOSL2, JUN, JUNB, JUND (PMID 17148446)
- CCNA2, CCND3, CCNE1, IL2RA (PMID 12421932)
- CD69, IL2, MYC, TFRC (PMID 12749906)
- MMP1, MMP13, MMP3, NOS2 (PMID 20004183)
- ARL6IP5, CD14, ITGAM (PMID 16430862)
- BGLAP, PTK2, RUNX2 (PMID 37562720)
- CDH2, SNAI1, VIM (PMID 25656647)
- CXCL8, IL1B, TNF (PMID 12812920)
- E2F4, ERBB2, MAP1LC3B (PMID 20479004)
- BAK1, BCL2L1 (PMID 11139146)
- CD34, RAC1 (PMID 18922899)
- CD9, ITGB3 (PMID 10910098)
- CYP1A1, NQO1 (PMID 24481452)
- EGF, EGFR (PMID 19447859)
- IL12RB1, IL12RB2 (PMID 11441113)
- IL1RN, TNFRSF1B (PMID 10072544)
- MAPK1, MAPK3 (PMID 19375915)
- MMP2, MMP9 (PMID 10569804)
- MPO, TLR4 (PMID 26187476)
- NFKB1, RELA (PMID 17498959)
- ADAM17 (PMID 23774263)
- AHR (PMID 9706865)
- ATP7A (PMID 19205902)
- BSG (PMID 16860414)
- CCND1 (PMID 21375462)
- CD28 (PMID 11465111)
- CD36 (PMID 23386263)
- CD40LG (PMID 11297035)
- CD68 (PMID 25128825)
- CD80 (PMID 30218697)
- CDKN1A (PMID 15735102)
- CHUK (PMID 21035309)
- CTNNB1 (PMID 25124862)
- CYP2E1 (PMID 8798623)
- EGR1 (PMID 10739673)
- EIF4G2 (PMID 18491231)
- F3 (PMID 18289624)
- FOS (PMID 17114644)
- FUT4 (PMID 26036281)
- GDF15 (PMID 23996089)
- GJA1 (PMID 10633228)
- GP1BA (PMID 20523355)
- GPX1 (PMID 10432307)
- GYPA (PMID 14769215)
- HGF (PMID 15802798)
- ICAM1 (PMID 10484327)
- IL10 (PMID 15502056)
- IL6 (PMID 24951586)
- ITGA2B (PMID 10428506)
- ITGB2 (PMID 16393473)
- LDLR (PMID 29499335)
- LPL (PMID 18435438)
- LRP1 (PMID 15910848)
- MMP14 (PMID 20152819)
- MUC5AC (PMID 24290472)
- NCF1 (PMID 11172467)
- NOS2 (PMID 15016631)
- PLAT (PMID 8018658)
- PPARG (PMID 16945329)
- PPBP (PMID 15316029)
- PTGS2 (PMID 15843042)
- RNF187 (PMID 25851810)
- ROCK1 (PMID 24760326)
- SELE (PMID 8780174)
- SERPINB2 (PMID 8631129)
- SERPINB9 (PMID 12177049)
- SOCS3 (PMID 23782265)
- SOD1 (PMID 20831825)
- SOD2 (PMID 15330761)
- SPP1 (PMID 17360982)
- TIMP2 (PMID 19969058)
- TLR2 (PMID 28720485)
- TNFRSF1A (PMID 9870925)
- VDR (PMID 9348195)
- YY1 (PMID 32363662)

Tetradecanoylphorbol Acetate results in increased phosphorylation of protein:
- EIF4E, EIF4EBP1, MAPK1, MAPK3, MKNK1 (PMID 12781867)
- MAPK14, MAPK8, MAPK9 (PMID 16838270)
- AKT1, RELA (PMID 20438634)
- CDC25C, ELK1 (PMID 21375462)
- CHUK, IKBKB (PMID 26220752)
- MAP2K1, MAP2K2 (PMID 20479004)
- STAT3, STAT5A (PMID 20523355)
- ADRB2 (PMID 14722251)
- BRAF (PMID 17114644)
- CAMK1 (PMID 20590612)
- CDH5 (PMID 24211779)
- CORO1B (PMID 16027158)
- CREB1 (PMID 10601319)
- GJA1 (PMID 11711124)
- GRPR (PMID 29669290)
- HSPB1 (PMID 7541446)
- JUN (PMID 10484327)
- LCP1 (PMID 14769871)
- MTOR (PMID 31068361)
- NCF1 (PMID 7575484)
- NFKBIA (PMID 16376386)
- PLEK (PMID 8928743)
- PRKCA (PMID 20152819)
- PRKCB (PMID 24672638)
- PRKCD (PMID 15707588)
- PRKD1 (PMID 37562720)
- PRKD2 (PMID 24634417)
- PTK2 (PMID 10537051)
- RB1 (PMID 12421932)
- RPS6KB1 (PMID 30696844)
- SRC (PMID 28527916)
- TP53 (PMID 8076368)

Tetradecanoylphorbol Acetate results in increased activity of protein:
- CREB1, ELK1 (PMID 18791200)
- FOXO3, PRKCA (PMID 21705328)
- MAPK1, MAPK3 (PMID 11728381)
- MAPKAPK2, MKNK1 (PMID 9545260)
- MMP2, MMP9 (PMID 10455257)
- PPARG, PRKCG (PMID 15707588)
- CDK2 (PMID 12421932)
- CHUK (PMID 15498850)
- DIO3 (PMID 16935842)
- GATA1 (PMID 14623254)
- HDC (PMID 10428506)
- IKBKB (PMID 20584749)
- JUN (PMID 1730747)
- MAPK14 (PMID 12781867)
- MPO (PMID 11529688)
- NFE2L2 (PMID 20438634)
- NFKB1 (PMID 17767925)
- NOS2 (PMID 15016631)
- ODC1 (PMID 10517978)
- PARP1 (PMID 2120135)
- PRKCD (PMID 23288142)
- PRKCE (PMID 14975926)
- PRKCH (PMID 16832347)
- PTGS2 (PMID 9705326)
- RELA (PMID 16174796)
- SOD2 (PMID 12161520)
- SP1 (PMID 15978937)
- SPI1 (PMID 18418899)
- TNFAIP3 (PMID 15451058)
- TYMP (PMID 14573775)

Tetradecanoylphorbol Acetate results in decreased expression of mRNA:
- BACH1, CEBPB, IRF4 (PMID 33268675)
- PDCD4, TNFAIP3, TPD52 (PMID 21873647)
- AKR1C2, ASF1A (PMID 26198647)
- CNN1, TAGLN (PMID 15380616)
- POT1, TERT (PMID 26330309)
- ABCB4 (PMID 11331069)
- ABCC4 (PMID 19142964)
- AKR1B10 (PMID 25463304)
- ALAS1 (PMID 15797241)
- ALB (PMID 24211529)
- CALR (PMID 19031421)
- CD36 (PMID 12664607)
- CDK4 (PMID 15978937)
- CX3CL1 (PMID 19850645)
- CYP11B2 (PMID 15666830)
- DCT (PMID 15892717)
- ESR1 (PMID 9706865)
- GFI1 (PMID 16888099)
- GSTP1 (PMID 14623254)
- IL10 (PMID 15614042)
- IL5RA (PMID 8049355)
- MYC (PMID 10739673)
- TRAF6 (PMID 30090394)
- TRPA1 (PMID 36847817)
- UHRF1 (PMID 15964557)

Tetradecanoylphorbol Acetate results in decreased expression of protein:
- CCNA2, CCND1, PRKCD, PRKCG (PMID 15949478)
- CASP3, CASP9, SOD1 (PMID 24073338)
- ESR1, ESR2 (PMID 10633228)
- NFKBIA, PRKCA (PMID 15330761)
- PRKCB, PRKCE (PMID 18313772)
- ABCC1 (PMID 15517594)
- AKR1B10 (PMID 25463304)
- BCL2 (PMID 11139146)
- CDH1 (PMID 25656647)
- CDKN1B (PMID 12421932)
- CNN1 (PMID 15380616)
- EPHX1 (PMID 24704207)
- GPX4 (PMID 10432307)
- GSTP1 (PMID 14623254)
- GYPA (PMID 20523355)
- MME (PMID 16997790)
- TFRC (PMID 30218697)
- TNFRSF1A (PMID 11882518)
- TP53 (PMID 10910098)
- TRAF6 (PMID 30090394)
- UHRF1 (PMID 15964557)

Tetradecanoylphorbol Acetate affects the localization of protein:
- PRKCA, PRKCB, PRKCD, PRKCZ (PMID 15976015)
- ITGAL, ITGB2, NCAM1 (PMID 20883105)
- NFKB1, REL, RELA (PMID 16376386)
- ARF1, ARF6 (PMID 10931844)
- NCF1, NCF2 (PMID 11246141)
- AHR (PMID 24481452)
- BIRC2 (PMID 15187025)
- CTSG (PMID 25980585)
- FOS (PMID 20152819)
- JUN (PMID 20590612)
- NR4A1 (PMID 12376465)
- PLCB2 (PMID 9295281)
- PRKCE (PMID 14975926)
- PRKCG (PMID 19447859)
- PRKD1 (PMID 21705328)
- PROCR (PMID 23774263)
- STAT3 (PMID 30133131)
- SYNCRIP (PMID 19331829)

Tetradecanoylphorbol Acetate results in increased secretion of protein:
- IL10, IL1B, IL5, IL6 (PMID 16374615)
- CCL2, CXCL8 (PMID 16376386)
- IFNG, IL4 (PMID 12755381)
- MMP2, PLAU (PMID 15962302)
- APLP2 (PMID 16279945)
- CTSG (PMID 25980585)
- FGF2 (PMID 11874475)
- FLT1 (PMID 22197494)
- FN1 (PMID 15086456)
- IL2 (PMID 12421932)
- IL2RA (PMID 8586487)
- MMP9 (PMID 12745093)
- MPO (PMID 16601795)
- MUC5AC (PMID 24290472)
- PLAT (PMID 3119194)
- SDC1 (PMID 26852939)
- SERPINE1 (PMID 35001170)
- TNF (PMID 19135038)
- TSLP (PMID 18049884)
- VEGFA (PMID 11214823)

Tetradecanoylphorbol Acetate results in increased expression of protein modified form:
- PRKCA, PRKCZ, PRKD1 (PMID 16532021)
- NFKB1, RELA (PMID 34626302)
- JUN (PMID 17360982)
- MMP2 (PMID 31545954)
- PROCR (PMID 26298005)
- RAC1 (PMID 28527916)
- RB1 (PMID 9348195)

Tetradecanoylphorbol Acetate results in decreased phosphorylation of protein:
- CDK2, RB1 (PMID 15978937)
- PRKCA, PRKCB (PMID 15380616)
- FOXO3 (PMID 21705328)
- NFKBIA (PMID 30090394)

Tetradecanoylphorbol Acetate results in increased expression of:
- JUNB, MAPK1, MAPK3 (PMID 15666830)
- PTGS2 (PMID 20155627)
- TNF (PMID 10769695)

Tetradecanoylphorbol Acetate results in increased localization of protein:
- JUN, RELA (PMID 20082219)
- ITGAM (PMID 10739673)
- PRKCI (PMID 21295103)

Tetradecanoylphorbol Acetate results in decreased activity of protein:
- CYP19A1 (PMID 10338361)
- NTS (PMID 18313772)
- TERT (PMID 26330309)

Tetradecanoylphorbol Acetate results in increased cleavage of protein:
- ERBB4 (PMID 9685416)
- MERTK (PMID 17047157)
- SREBF2 (PMID 29499335)

Tetradecanoylphorbol Acetate results in decreased expression of protein alternative form:
- SDC1, SDC4 (PMID 19875451)
- ITPR1 (PMID 24073338)

Tetradecanoylphorbol Acetate results in decreased cleavage of protein:
- CTSD, CTSL (PMID 36070022)

Tetradecanoylphorbol Acetate results in increased expression of mRNA alternative form:
- HIF1A (PMID 14695184)
- MSR1 (PMID 9614211)

Tetradecanoylphorbol Acetate affects the phosphorylation of protein:
- PRKCD, PRKD1 (PMID 15380616)

Tetradecanoylphorbol Acetate affects the expression of protein:
- APAF1 (PMID 11139146)

Tetradecanoylphorbol Acetate results in increased expression of protein alternative form:
- HIF1A (PMID 14695184)

Tetradecanoylphorbol Acetate results in decreased activity of protein alternative form:
- KCND3 (PMID 11709419)

Tetradecanoylphorbol Acetate results in increased secretion of mRNA:
- MMP9 (PMID 17114644)

Tetradecanoylphorbol Acetate results in increased degradation of protein:
- NFKBIA (PMID 15330761)

Tetradecanoylphorbol Acetate affects the localization of protein alternative form:
- PRKCB (PMID 21705328)

Tetradecanoylphorbol Acetate results in decreased expression of protein modified form:
- PRKCB (PMID 15330761)

Tetradecanoylphorbol Acetate results in decreased degradation of protein:
- RXRA (PMID 12970875)

Tetradecanoylphorbol Acetate results in decreased localization of protein:
- RXRA (PMID 12970875)

Interactions in context:
- 5,3'-dihydroxy-3,6,7,8,4'-pentamethoxyflavone inhibits the reaction [[ABCB1 protein results in decreased susceptibility to Doxorubicin] promotes the reaction [Tetradecanoylphorbol Acetate results in increased expression of ABCB1 mRNA]] (PMID 20438634, 20438634)
- [ABCB1 protein results in decreased susceptibility to Doxorubicin] affects the reaction [5,3'-dihydroxy-3,6,7,8,4'-pentamethoxyflavone inhibits the reaction [Tetradecanoylphorbol Acetate results in increased expression of VEGFA mRNA]] (PMID 20438634)
- [ABCB1 protein results in decreased susceptibility to Doxorubicin] affects the reaction [eriodictyol inhibits the reaction [Tetradecanoylphorbol Acetate results in increased expression of VEGFA mRNA]] (PMID 20438634)
- [ABCB1 protein results in decreased susceptibility to Doxorubicin] promotes the reaction [Tetradecanoylphorbol Acetate results in increased expression of ABCB1 mRNA] (PMID 20438634, 20438634)
- eriodictyol inhibits the reaction [[ABCB1 protein results in decreased susceptibility to Doxorubicin] promotes the reaction [Tetradecanoylphorbol Acetate results in increased expression of ABCB1 mRNA]] (PMID 20438634, 20438634)
- kaempferol inhibits the reaction [[ABCB1 protein results in decreased susceptibility to Doxorubicin] promotes the reaction [Tetradecanoylphorbol Acetate results in increased expression of ABCB1 mRNA]] (PMID 20438634, 20438634)
- Quercetin inhibits the reaction [[ABCB1 protein results in decreased susceptibility to Doxorubicin] promotes the reaction [Tetradecanoylphorbol Acetate results in increased expression of ABCB1 mRNA]] (PMID 20438634, 20438634)
- withaferin A inhibits the reaction [[ABCB1 protein results in decreased susceptibility to Doxorubicin] promotes the reaction [Tetradecanoylphorbol Acetate results in increased expression of ABCB1 mRNA]] (PMID 20438634, 20438634)
- bisindolylmaleimide I inhibits the reaction [Tetradecanoylphorbol Acetate results in decreased expression of ABCB4 mRNA] (PMID 11331069)
- calphostin C inhibits the reaction [Tetradecanoylphorbol Acetate results in decreased expression of ABCB4 mRNA] (PMID 11331069)
- Cycloheximide inhibits the reaction [Tetradecanoylphorbol Acetate results in decreased expression of ABCB4 mRNA] (PMID 11331069)
- [2-acetyltributylcitrate co-treated with Tetradecanoylphorbol Acetate] results in increased expression of ACACA mRNA (PMID 37055963)
- Carvedilol inhibits the reaction [Tetradecanoylphorbol Acetate results in increased expression of ACE mRNA] (PMID 15071347)
- Tetradecanoylphorbol Acetate inhibits the reaction [VEGFA protein results in increased expression of ACE protein] (PMID 11158990)
- [bathocuproine sulfonate co-treated with pyrrolidine dithiocarbamic acid] inhibits the reaction [[Tetradecanoylphorbol Acetate co-treated with Ionomycin] results in increased expression of ACTB mRNA] (PMID 15477007)
- [Tetradecanoylphorbol Acetate co-treated with Ionomycin] results in increased expression of ACTB mRNA (PMID 15477007)
- [Zinc co-treated with Tetradecanoylphorbol Acetate] affects the expression of ADAM12 mRNA (PMID 16979875)
- Methylthiouracil inhibits the reaction [Tetradecanoylphorbol Acetate results in increased expression of ADAM17 protein] (PMID 26298005)
- Rosmarinic Acid inhibits the reaction [Tetradecanoylphorbol Acetate results in increased expression of ADAM17 protein] (PMID 23774263)
- [Rosmarinic Acid inhibits the reaction [Tetradecanoylphorbol Acetate results in increased expression of ADAM17 protein]] which affects the localization of PROCR protein (PMID 23774263)
- [Rosmarinic Acid inhibits the reaction [Tetradecanoylphorbol Acetate results in increased expression of ADAM17 protein]] which results in decreased cleavage of and results in decreased secretion of PROCR protein (PMID 23774263)
- Tetradecanoylphorbol Acetate promotes the reaction [ADAM17 protein results in increased cleavage of PROCR protein] (PMID 24632454)
- Tetradecanoylphorbol Acetate results in increased expression of and results in increased activity of ADAM17 protein (PMID 24632454)
- withaferin A inhibits the reaction [Tetradecanoylphorbol Acetate promotes the reaction [ADAM17 protein results in increased cleavage of PROCR protein]] (PMID 24632454)
- withaferin A inhibits the reaction [Tetradecanoylphorbol Acetate results in increased expression of and results in increased activity of ADAM17 protein] (PMID 24632454)
- [Zinc co-treated with Tetradecanoylphorbol Acetate] affects the expression of ADAM8 mRNA (PMID 16979875)
- Tetradecanoylphorbol Acetate inhibits the reaction [Trientine inhibits the reaction [S100B protein results in increased expression of AGER protein]] (PMID 23541064)
- Tetradecanoylphorbol Acetate affects the reaction [Tetrachlorodibenzodioxin results in increased localization of and results in increased activity of AHR protein] (PMID 8396892)
- [Tetradecanoylphorbol Acetate co-treated with Tetrachlorodibenzodioxin] results in increased expression of AHR mRNA (PMID 9706865)
- [Tetradecanoylphorbol Acetate results in increased expression of JUN mRNA] which results in decreased expression of AKR1B10 mRNA (PMID 25463304)
- U 0126 inhibits the reaction [Tetradecanoylphorbol Acetate results in decreased expression of AKR1B10 mRNA] (PMID 25463304)
- cyclosporin H inhibits the reaction [Tetradecanoylphorbol Acetate results in increased phosphorylation of AKT1 protein] (PMID 34144024)
- kaempferol inhibits the reaction [Tetradecanoylphorbol Acetate results in increased phosphorylation of AKT1 protein] (PMID 20438634)
- kahweol acetate inhibits the reaction [Tetradecanoylphorbol Acetate results in increased phosphorylation of AKT1 protein] (PMID 30590137)
- mangiferin inhibits the reaction [Tetradecanoylphorbol Acetate results in increased phosphorylation of AKT1 protein] (PMID 22465218)
- naringenin inhibits the reaction [Tetradecanoylphorbol Acetate results in increased phosphorylation of AKT1 protein] (PMID 25866363)
- platyconic acid inhibits the reaction [Tetradecanoylphorbol Acetate results in increased phosphorylation of AKT1 protein] (PMID 25590691)
- Quercetin inhibits the reaction [Tetradecanoylphorbol Acetate results in increased phosphorylation of AKT1 protein] (PMID 20438634)
- Wortmannin inhibits the reaction [Tetradecanoylphorbol Acetate results in increased phosphorylation of AKT1 protein] (PMID 34144024)
- Atrazine inhibits the reaction [Tetradecanoylphorbol Acetate results in decreased expression of ALB mRNA] (PMID 24211529)
- SB 203580 inhibits the reaction [Tetradecanoylphorbol Acetate results in increased phosphorylation of and results in increased activity of ALOX5 protein] (PMID 10779545)
- [Tetradecanoylphorbol Acetate co-treated with Calcimycin] affects the localization of ALOX5 protein (PMID 11698504)
- Tetradecanoylphorbol Acetate results in increased phosphorylation of and results in increased activity of ALOX5 protein (PMID 10779545)
- [Zinc co-treated with Tetradecanoylphorbol Acetate] affects the expression of ANXA10 mRNA (PMID 16979875)
- [Zinc co-treated with Tetradecanoylphorbol Acetate] affects the expression of ANXA3 mRNA (PMID 16979875)
- N-(2(R)-2-(hydroxamidocarbonylmethyl)-4-methylpentanoyl)-L-tryptophan methylamide inhibits the reaction [Tetradecanoylphorbol Acetate results in increased secretion of APLP2 protein] (PMID 16279945)
- bisindolylmaleimide I inhibits the reaction [Tetradecanoylphorbol Acetate promotes the reaction [benz(a)anthracene results in increased expression of AREG mRNA]] (PMID 22643241)
- Tetradecanoylphorbol Acetate promotes the reaction [benz(a)anthracene results in increased expression of AREG mRNA] (PMID 22643241)
- [Zinc co-treated with Tetradecanoylphorbol Acetate] affects the expression of ARHGEF9 mRNA (PMID 16979875)
- [Zinc co-treated with Tetradecanoylphorbol Acetate] affects the expression of ARL4C mRNA (PMID 16979875)
- Tetradecanoylphorbol Acetate inhibits the reaction [Tretinoin results in increased expression of ARL6IP5 mRNA] (PMID 16468075)
- pyrrolidine dithiocarbamic acid inhibits the reaction [[Tetradecanoylphorbol Acetate co-treated with Ionomycin] results in increased expression of ARPC2 mRNA] (PMID 15477007)
- [Tetradecanoylphorbol Acetate co-treated with Ionomycin] results in increased expression of ARPC2 mRNA (PMID 15477007)
- [Zinc co-treated with Tetradecanoylphorbol Acetate] affects the expression of ASS1 mRNA (PMID 16979875)
- [bathocuproine sulfonate co-treated with pyrrolidine dithiocarbamic acid] inhibits the reaction [[Tetradecanoylphorbol Acetate co-treated with Ionomycin] results in increased expression of ATF4 mRNA] (PMID 15477007)
- [Tetradecanoylphorbol Acetate co-treated with Ionomycin] results in increased expression of ATF4 mRNA (PMID 15477007)
- [Zinc co-treated with Tetradecanoylphorbol Acetate] affects the expression of ATF5 mRNA (PMID 16979875)
- ATP7A protein promotes the reaction [Tetradecanoylphorbol Acetate results in increased expression of FLT1 mRNA] (PMID 19205902)
- [Tetradecanoylphorbol Acetate results in increased expression of ATP7A protein] which results in increased export of Copper (PMID 19205902)
- [Tetradecanoylphorbol Acetate results in increased phosphorylation of PRKD1 protein] which results in increased expression of ATP7B protein (PMID 21189263)
- Tetradecanoylphorbol Acetate inhibits the reaction [Trientine inhibits the reaction [S100B protein results in increased expression of BACE1 protein]] (PMID 23541064)
- [Graphite analog co-treated with Tetradecanoylphorbol Acetate] results in increased expression of BAD protein (PMID 25446327)
- BAG1 protein inhibits the reaction [Tetradecanoylphorbol Acetate results in increased expression of DUSP1 mRNA] (PMID 20858459)
- BAG1 protein inhibits the reaction [Tetradecanoylphorbol Acetate results in increased expression of MT2A mRNA] (PMID 20858459)
- BAG1 protein promotes the reaction [[Tetradecanoylphorbol Acetate results in increased degradation of NFKBIA protein] which results in increased localization of and results in increased activity of RELA protein] (PMID 20858459)
- BAG1 protein promotes the reaction [Tetradecanoylphorbol Acetate results in increased expression of CXCL8 mRNA] (PMID 20858459)
- BAG1 protein promotes the reaction [Tetradecanoylphorbol Acetate results in increased expression of FKBP5 mRNA] (PMID 20858459)
- BAG1 protein promotes the reaction [Tetradecanoylphorbol Acetate results in increased expression of MMP1 mRNA] (PMID 20858459)
- BAG1 protein promotes the reaction [Tetradecanoylphorbol Acetate results in increased expression of MMP3 mRNA] (PMID 20858459)
- BAG1 protein promotes the reaction [Tetradecanoylphorbol Acetate results in increased expression of PTGS2 mRNA] (PMID 20858459)
- BAG1 protein promotes the reaction [Tetradecanoylphorbol Acetate results in increased phosphorylation of and results in increased degradation of NFKBIA protein] (PMID 20858459)
- BAG1 protein promotes the reaction [[Tetradecanoylphorbol Acetate results in increased phosphorylation of and results in increased degradation of NFKBIA protein] which results in increased localization of and results in increased activity of NFKB1 protein] (PMID 20858459)
- [Graphite analog co-treated with Tetradecanoylphorbol Acetate] results in increased expression of BAX protein (PMID 25446327)
- Tetradecanoylphorbol Acetate inhibits the reaction [myricetin results in decreased expression of BAX protein] (PMID 15748703)
- edelfosine inhibits the reaction [Tetradecanoylphorbol Acetate results in increased expression of BCL2 protein] (PMID 9295281)
- [Graphite analog co-treated with Tetradecanoylphorbol Acetate] results in decreased expression of BCL2 protein (PMID 25446327)
- [Tetradecanoylphorbol Acetate co-treated with Calcimycin] inhibits the reaction [semaglutide inhibits the reaction [Lipopolysaccharides results in decreased expression of BCL2 protein]] (PMID 36075570)
- Tetradecanoylphorbol Acetate inhibits the reaction [myricetin results in decreased expression of BCL2 protein] (PMID 15748703)
- Tetradecanoylphorbol Acetate inhibits the reaction [Trichlorfon results in decreased expression of BCL2 protein] (PMID 19631781)
- [Zinc co-treated with Tetradecanoylphorbol Acetate] affects the expression of BCL2 mRNA (PMID 16979875)
- 5,3'-dihydroxy-3,6,7,8,4'-pentamethoxyflavone inhibits the reaction [Tetradecanoylphorbol Acetate results in increased expression of BCL2A1 mRNA] (PMID 20438634)
- [bathocuproine sulfonate co-treated with pyrrolidine dithiocarbamic acid] inhibits the reaction [[Tetradecanoylphorbol Acetate co-treated with Ionomycin] results in increased expression of BCL2A1 mRNA] (PMID 15477007)
- bathocuproine sulfonate inhibits the reaction [pyrrolidine dithiocarbamic acid inhibits the reaction [[Tetradecanoylphorbol Acetate co-treated with Ionomycin] results in increased expression of BCL2A1 mRNA]] (PMID 15477007)
- eriodictyol inhibits the reaction [Tetradecanoylphorbol Acetate results in increased expression of BCL2A1 mRNA] (PMID 20438634)
- kaempferol inhibits the reaction [Tetradecanoylphorbol Acetate results in increased expression of BCL2A1 mRNA] (PMID 20438634)
- pyrrolidine dithiocarbamic acid inhibits the reaction [[Tetradecanoylphorbol Acetate co-treated with Ionomycin] results in increased expression of BCL2A1 mRNA] (PMID 15477007)
- Quercetin inhibits the reaction [Tetradecanoylphorbol Acetate results in increased expression of BCL2A1 mRNA] (PMID 20438634)
- [Tetradecanoylphorbol Acetate co-treated with Ionomycin] results in increased expression of BCL2A1 mRNA (PMID 15477007)
- withaferin A inhibits the reaction [Tetradecanoylphorbol Acetate results in increased expression of BCL2A1 mRNA] (PMID 20438634)
- [Zinc co-treated with Tetradecanoylphorbol Acetate] affects the expression of BCL2A1 mRNA (PMID 16979875)
- [indirubin-3'-monoxime co-treated with Tetradecanoylphorbol Acetate] results in increased expression of BCL2L1 mRNA (PMID 18958680)
- [Graphite analog co-treated with Tetradecanoylphorbol Acetate] results in increased expression of BECN1 protein (PMID 25446327)
- CRT 0066101 inhibits the reaction [Tetradecanoylphorbol Acetate results in increased expression of BGLAP protein] (PMID 37562720)
- [2-butenal co-treated with Tetradecanoylphorbol Acetate] results in decreased expression of BIRC3 mRNA (PMID 24849683)
- benzyloxycarbonylleucyl-leucyl-leucine aldehyde inhibits the reaction [Tetradecanoylphorbol Acetate results in increased expression of BIRC3 mRNA] (PMID 14527959)
- Gliotoxin inhibits the reaction [Tetradecanoylphorbol Acetate results in increased expression of BIRC3 mRNA] (PMID 14527959)
- pyrrolidine dithiocarbamic acid inhibits the reaction [Tetradecanoylphorbol Acetate results in increased expression of BIRC3 mRNA] (PMID 14527959)
- rottlerin inhibits the reaction [Tetradecanoylphorbol Acetate results in increased expression of BIRC3 mRNA] (PMID 14527959)
- BMI1 protein results in decreased susceptibility to Tetradecanoylphorbol Acetate (PMID 24571310)
- fulvic acid inhibits the reaction [[Tetradecanoylphorbol Acetate co-treated with Calcimycin] results in increased expression of BMP2 mRNA] (PMID 21331654)
- [Tetradecanoylphorbol Acetate co-treated with Calcimycin] results in increased expression of BMP2 mRNA (PMID 21331654)
- fulvic acid inhibits the reaction [[Tetradecanoylphorbol Acetate co-treated with Calcimycin] results in increased expression of BMP6 mRNA] (PMID 21331654)
- [Tetradecanoylphorbol Acetate co-treated with Calcimycin] results in increased expression of BMP6 mRNA (PMID 21331654)
- ascofuranone inhibits the reaction [Tetradecanoylphorbol Acetate results in increased phosphorylation of BRAF protein] (PMID 17114644)
- 2-(2-amino-3-methoxyphenyl)-4H-1-benzopyran-4-one inhibits the reaction [Tetradecanoylphorbol Acetate results in increased expression of BSG mRNA] (PMID 18647594)
- 2-(2-amino-3-methoxyphenyl)-4H-1-benzopyran-4-one inhibits the reaction [Tetradecanoylphorbol Acetate results in increased expression of BSG protein] (PMID 18647594)
- 2-chloro-5-nitrobenzanilide inhibits the reaction [Pioglitazone inhibits the reaction [Tetradecanoylphorbol Acetate results in increased expression of BSG protein]] (PMID 16860414, 17055343)
- 2-chloro-5-nitrobenzanilide inhibits the reaction [Resveratrol inhibits the reaction [Tetradecanoylphorbol Acetate results in increased expression of BSG protein]] (PMID 17055343)
- Clofibrate inhibits the reaction [Tetradecanoylphorbol Acetate results in increased expression of BSG mRNA] (PMID 16860414)
- Clofibrate inhibits the reaction [Tetradecanoylphorbol Acetate results in increased expression of BSG protein] (PMID 16860414)
- Pioglitazone inhibits the reaction [Tetradecanoylphorbol Acetate results in increased expression of BSG mRNA] (PMID 16860414)
- Pioglitazone inhibits the reaction [Tetradecanoylphorbol Acetate results in increased expression of BSG protein] (PMID 16860414, 17055343)
- Resveratrol inhibits the reaction [Tetradecanoylphorbol Acetate results in increased expression of BSG] (PMID 18647594)
- Resveratrol inhibits the reaction [Tetradecanoylphorbol Acetate results in increased expression of BSG protein] (PMID 17055343)
- SB 203580 inhibits the reaction [Tetradecanoylphorbol Acetate results in increased expression of BSG mRNA] (PMID 18647594)
- SB 203580 inhibits the reaction [Tetradecanoylphorbol Acetate results in increased expression of BSG protein] (PMID 18647594)
- [Tetradecanoylphorbol Acetate co-treated with Go 6976] results in increased expression of BTG2 mRNA (PMID 15302583)
- [Zinc co-treated with Tetradecanoylphorbol Acetate] affects the expression of CA14 mRNA (PMID 16979875)
- 1,2-bis(2-aminophenoxy)ethane N,N,N',N'-tetraacetic acid acetoxymethyl ester inhibits the reaction [Tetradecanoylphorbol Acetate results in increased phosphorylation of CAMK1 protein] (PMID 20590612)
